MAML3-RBP-Jkappa-Notch3 complex
Organism: Mus musculus
Source: CORUM 5.0

Subunits:
- Maml3
- Notch3
- Rbpj